CUBN, cubilin (intrinsic factor-cobalamin receptor) (Homo sapiens)
============================================================

Lipid-related gene in the LIPID MAPS Proteome Database (LMP005600). Gene ID 8029. UniProt O60494.

Synonyms: IFCR; MGA1; gp280
Alternate names: cubilin; 460 kDa receptor; cubilin precursor variant 1; cubilin precursor variant 2; intestinal intrinsic factor receptor; intrinsic factor-vitamin B12 receptor
Map Location: 10p12.31
Summary: Cubilin (CUBN) acts as a receptor for intrinsic factor-vitamin B12 complexes. The role of receptor is supported by the presence of 27 CUB domains. Cubulin is located within the epithelium of intestine and kidney. Mutations in CUBN may play a role in autosomal recessive megaloblastic anemia. [provided by RefSeq, Jul 2008]
Disease: Recessive hereditary megaloblastic anemia 1 (RH-MGA1) [MIM
Function: Cotransporter which plays a role in lipoprotein, vitamin and iron metabolism, by facilitating their uptake. Binds to ALB, MB, Kappa and lambda-light chains, TF, hemoglobin, GC, SCGB1A1, APOA1, high density lipoprotein, and the GIF-cobalamin complex. The binding of all ligands requires calcium. Serves as important transporter in several absorptive epithelia, including intestine, renal proximal tubules and embryonic yolk sac. Interaction with LRP2 mediates its trafficking throughout vesicles and facilitates the uptake of specific ligands like GC, hemoglobin, ALB, TF and SCGB1A1. Interaction with AMN controls its trafficking to the plasma membrane and facilitates endocytosis of ligands. May play an important role in the development of the peri-implantation embryo through internalization of APOA1 and cholesterol. Binds to LGALS3 at the maternal-fetal interface. {ECO
Ptm: N-glycosylated. {ECO
Ptm: The precursor is cleaved by a trans-Golgi proteinase furin. The result is a propeptide cleaved off.
Similarity: Contains 27 CUB domains. {ECO
Similarity: Contains 7 EGF-like domains. {ECO
Subcellular Location: Endosome membrane ; Peripheral membrane protein {ECO
Subunit: Interacts with LRP2 in a dual-receptor complex in a calcium-dependent manner. Component of the cubam complex composed of CUBN and AMN. The cubam complex can oligomerize and form cubam trimers. Found in a complex with PID1/PCLI1, LRP1 and CUBNI. Interacts with LRP1 and PID1/PCLI1. {ECO
Tissue Specificity: Expressed in kidney proximal tubule cells, placenta, visceral yolk-sac cells and in absorptive intestinal cells. Expressed in the epithelium of intestine and kidney.
KEGG pathways: Vitamin digestion and absorption
Reactome pathways: Cobalamin (Cbl, vitamin B12) transport and metabolism; HDL-mediated lipid transport; Vitamin D (calciferol) metabolism
GO function: calcium ion binding (IEA); cobalamin binding (IEA); protein homodimerization activity (IDA); receptor activity (TAS); transporter activity (TAS)
GO process: cholesterol metabolic process (IEA); cobalamin metabolic process (TAS); cobalamin transport (TAS); lipoprotein metabolic process (TAS); lipoprotein transport (IEA); receptor-mediated endocytosis (NAS); small molecule metabolic process (TAS); steroid metabolic process (TAS); tissue homeostasis (NAS); vitamin D metabolic process (TAS); vitamin metabolic process (TAS); water-soluble vitamin metabolic process (TAS)
GO component: apical plasma membrane (IDA); brush border membrane (NAS); coated pit (IEA); cytosol (TAS); endocytic vesicle (IDA); endoplasmic reticulum (IEA); endosome membrane (TAS); extracellular vesicular exosome (IDA); extrinsic component of external side of plasma membrane (NAS); Golgi apparatus (IEA); lysosomal lumen (TAS); membrane (TAS); plasma membrane (TAS)
Domains: CUB domain; Cubilin; EGF domain, merozoite surface protein 1-like; EGF-like calcium-binding domain; EGF-like calcium-binding, conserved site; EGF-like, conserved site; EGF-type aspartate/asparagine hydroxylation site; Epidermal growth factor-like domain; Insulin-like growth factor binding protein, N-terminal